Organism: Mus musculus
Source: CORUM
Cell line: NIH3T3 cells
Purification: anti bait coimmunoprecipitation
Reference: PMID 12932319

Subunits (3):
- Ksr1 (kinase suppressor of ras 1): Kinase suppressor of Ras 1
- Ppp2ca (protein phosphatase 2 (formerly 2A), catalytic subunit, alpha isoform): Serine/threonine-protein phosphatase 2A catalytic subunit alpha isoform
- Ppp2r1a (protein phosphatase 2, regulatory subunit A, alpha): Serine/threonine-protein phosphatase 2A 65 kDa regulatory subunit A alpha isoform

Complex: Ksr1-PP2A core enzyme complex (Ppp2r1a, Ppp2ca), untreated
The data indicate that the PP2A core enzyme is a constitutive component of the KSR1 complex, whereas the regulatory B (Ppp2r2b) subunit interaction is induced by Ras pathway activation.
Functions: protein dephosphorylation; MAPK cascade
